Hematopoietic cell signal transducer (gene HCST, UniProt Q9UBK5, HMDBP03981, locus 19q13.1); also called DNAX-activation protein 10, Membrane protein DAP10, Transmembrane adapter protein KAP10

Organism: Homo sapiens
Location: Membrane; Single-pass type I membrane protein
Specific function: Transmembrane adapter protein which associates with NKG2D to form an activation receptor NKG2D-HCST in lymphoid and myeloid cells; this receptor plays a major role in triggering cytotoxicity against target cells expressing cell surface ligands such as MHC class I chain-related MICA and MICB, and UL16-binding proteins (ULBPs); these ligands are up-regulated by stress conditions and pathological state such as viral infection and tumor transformation. Functions as docking site for PI3-kinase PIK3R1 and GRB2. Interaction of ULBPs with NKG2D-DAP10 triggers calcium mobilization and activation of the PIK3R1, MAP2K/ERK, and JAK2/STAT5 signaling pathways. Both PIK3R1 and GRB2 are required for full NKG2D-HCST-mediated activation and ultimate killing of target cells. In NK cells, NKG2D-HCST signaling directly induces cytotoxicity and enhances cytokine production initiated via DAP12/TYROBP-associated receptors. In T cells, it provides primarily costimulation for TCR-induced signals. NKG2D-HCST receptor plays a role in immune surveillance against tumors and is required for cytolysis of tumors cells; indeed, melanoma cells that do not express NKG2D ligands escape from immune surveillance mediated by NK cells
Domains: DAP10 (PF07213)

Associated metabolites
Calcium

References
PMID 15489334, PMID 17974005, PMID 12975309, PMID 10528161, PMID 10426994, PMID 11398969, PMID 11015446, PMID 11777960, PMID 12740575, PMID 12740576, PMID 16002667, PMID 16339517, PMID 16424177, PMID 16582911, PMID 18097042